LAIR1 signalling
Organism: Homo sapiens
Source: CellChatDB v2

Ligand -> receptor pairs (+ joins subunits):
1. LAIR1 -> LILRB4 (cell-cell contact; PMID 19283782)

Ligand-side genes: LAIR1 (Leukocyte-associated immunoglobulin-like receptor 1)
Receptor genes: LILRB4 (Leukocyte immunoglobulin-like receptor subfamily B member 4)